Pathway: tRNA-queuosine biosynthesis
Organism: Yersinia pseudotuberculosis serotype O:1b (strain IP 31758)

Class: tRNA modification

Member: S-adenosylmethionine:tRNA ribosyltransferase-isomerase, gene queA (YpsIP31758_3124), UniProt A7FLF6, EC 2.4.99.17
  7-aminomethyl-7-carbaguanosine(34) in tRNA + S-adenosyl-L-methionine = epoxyqueuosine(34) in tRNA + adenine + L-methionine + 2 H(+) [RHEA:32155]
  Location: Cytoplasm
  Function: Transfers and isomerizes the ribose moiety from AdoMet to the 7-aminomethyl group of 7-deazaguanine (preQ1-tRNA) to give epoxyqueuosine (oQ-tRNA).
  Evidence for the pathway: by sequence model
Member: NADPH-dependent 7-cyano-7-deazaguanine reductase, gene queF (YpsIP31758_1004), UniProt A7FFG0, EC 1.7.1.13
  7-aminomethyl-7-carbaguanine + 2 NADP(+) = 7-cyano-7-carbaguanine + 2 NADPH + 3 H(+) [RHEA:13409]
  Location: Cytoplasm
  Function: Catalyzes the NADPH-dependent reduction of 7-cyano-7-deazaguanine (preQ0) to 7-aminomethyl-7-deazaguanine (preQ1).
  Evidence for the pathway: by sequence model
Member: Queuine tRNA-ribosyltransferase, gene tgt (YpsIP31758_3123), UniProt A7FLF5, EC 2.4.2.29
  7-aminomethyl-7-carbaguanine + guanosine(34) in tRNA = 7-aminomethyl-7-carbaguanosine(34) in tRNA + guanine [RHEA:24104]
  Cofactors: Zn(2+)
  Function: Catalyzes the base-exchange of a guanine (G) residue with the queuine precursor 7-aminomethyl-7-deazaguanine (PreQ1) at position 34 (anticodon wobble position) in tRNAs with GU(N) anticodons (tRNA-Asp, -Asn, -His and -Tyr). Catalysis occurs through a double-displacement mechanism. The nucleophile active site attacks the C1' of nucleotide 34 to detach the guanine base from the RNA, forming a covalent enzyme-RNA intermediate. The proton acceptor active site deprotonates the incoming PreQ1, allowing a nucleophilic attack on the C1' of the ribose to form the product. After dissociation, two additional enzymatic reactions on the tRNA convert PreQ1 to queuine (Q), resulting in the hypermodified nucleoside queuosine (7-(((4,5-cis-dihydroxy-2-cyclopenten-1-yl)amino)methyl)-7-deazaguanosine).
  Evidence for the pathway: by sequence model
